Methionine Salvage in Methanococcus maripaludis
Subsystem of Richards2016 - Genome-scale metabolic reconstruction of Methanococcus maripaludis (iMR539) (BioModels BIOMD0000001099), a genome-scale metabolic model of Methanococcus maripaludis. It holds 4 reactions and 4 genes.

1. 5'-Methylthioadenosine:orthophosphate, EC 2.4.2.28
   H+ + Phosphate + 5-Methylthioadenosine ⇌ Adenine + methylthioribose-1-phosphate  (cytosol)
   Genes: MMP0185

2. 5-Methylthio-5-deoxy-D-ribose-1-phosphate ketol-isomerase, EC 5.3.1.23
   methylthioribose-1-phosphate ⇌ methylthioribulose-1-phosphate  (cytosol)
   Genes: MMP1618

3. S-Methyl-5-thio-D-ribulose-1-phosphate hydro-lyase, EC 4.2.1.109
   methylthioribulose-1-phosphate → H2O + 2,3-diketo5-methylthio-1-phosphopentane  (cytosol)
   Genes: MMP1187

4. 2-keto-4-methylthiobutyrate transamination, EC 2.6.1.5, 2.6.1.57
   L-Glutamate + 4-methylthio 2-oxobutyrate → L-Methionine + 2-Oxoglutarate  (cytosol)
   Genes: MMP1527